EC 1.3.1.12: prephenate dehydrogenase (BRENDA) (part 2 of 3)

Ki:
- 0.0015 mM for L-tyrosine (pH 7.5, 25°C); Bacillus anthracis [Shabalin 2020]
- 0.003 mM for L-tyrosine; Bacillus subtilis [Champney 1970]
- 0.0159 mM for tyrosine (wild-type, pH 7.5, 55°C); Aquifex aeolicus [Sun 2009]
- 0.017 mM for L-tyrosine (with prephenate as variable substrate); Pseudomonas flexibilis [Ahmad 1987b]
- 0.02 mM for L-tyrosine (with NAD+ as variable substrate); Pseudomonas flexibilis [Ahmad 1987b]
- 0.035 mM for L-tyrosine; Pseudomonas aeruginosa [Patel 1977]
- 0.037 mM for tyrosine (mutant S126A, pH 7.5, 55°C); Aquifex aeolicus [Sun 2009]
- 0.06 mM for L-tyrosine; Cupriavidus necator [Friedrich 1976b]
- 0.11 mM for 5,6-dihydro-5,6-dihydroxychorismate (pH 7.8, 37°C); Escherichia coli [Vincent 2002]
- 0.13 mM for 4-hydroxyphenylpyruvate; Cupriavidus necator [Friedrich 1976b]
- 0.13 mM for adamantane-1-acetate (pH 7.8, 37°C); Escherichia coli [Vincent 2002]
- 0.13 mM for chorismate-5,6-epoxide (pH 7.8, 37°C); Escherichia coli [Vincent 2002]
- 0.14 mM for adamantane-1-phosphonate (pH 7.8, 37°C); Escherichia coli [Vincent 2002]
- 0.15 mM for adamantane-1,3-diacetate (pH 7.8, 37°C); Escherichia coli [Vincent 2002]
- 0.17 mM for 2-hydroxyphenylacetate (pH 7.8, 37°C); Escherichia coli [Vincent 2002]
- 0.2 mM for coumaric acid; Cupriavidus necator [Friedrich 1976b]
- 0.21 mM for trans-2,3-pleiadanedicarboxylic acid (pH 7.8, 37°C); Escherichia coli [Vincent 2002]
- 0.3 mM for L-phenylalanine; Bacillus subtilis [Champney 1970]
- 0.31 mM for adamantane-1-carboxylate (pH 7.8, 37°C); Escherichia coli [Vincent 2002]
- 0.37 mM for tyrosine (mutant R250Q, pH 7.5, 55°C); Aquifex aeolicus [Sun 2009]
- 0.4 mM for 4-hydroxyphenylpyruvate; Bacillus subtilis [Champney 1970]
- 0.47 mM for dihydroxyphenylalanine; Cupriavidus necator [Friedrich 1976b]
- 0.59 mM for CKTENMQSC (pH 7.8, 37°C); Escherichia coli [Vincent 2002]
- 0.7 mM for L-tryptophan; Bacillus subtilis [Champney 1970]
- 1.3 mM for D-tyrosine; Bacillus subtilis [Champney 1970]
- 5.5 mM for L-tyrosine; Candida maltosa [Bode 1985]

IC50:
- 0.01 mM for NaCl (IC50: 0.01 mM); Mycobacterium tuberculosis [Xu 2006]

KM:
- Km of enzyme fragments; Escherichia coli [Chen 2003]
- 0.01 mM for NAD+ (mutant H217A, pH 7.5, 55°C); Aquifex aeolicus [Sun 2009]
- 0.012 mM for NAD+ (mutant H217N, pH 7.5, 55°C); Aquifex aeolicus [Sun 2009]
- 0.017 mM for L-arogenate (at 30°C, wild-type); Aquifex aeolicus [Bonvin 2006]
- 0.017 mM for prephenate (at 30°C, wild-type); Aquifex aeolicus [Bonvin 2006]
- 0.025 mM for NAD+ (at 30°C, wild-type); Aquifex aeolicus [Bonvin 2006]
- 0.041 mM for L-arogenate (at 30°C, delta19PD); Aquifex aeolicus [Bonvin 2006]
- 0.041 mM for prephenate (at 30°C, delta19PD); Aquifex aeolicus [Bonvin 2006]
- 0.045 mM for prephenate (presence of 0.002 mM L-tyrosine, pH 7.5, 25°C); Bacillus anthracis [Shabalin 2020]
- 0.045-0.09 mM for prephenate; Escherichia coli, Cupriavidus necator, Xanthomonas campestris, Pseudomonas aeruginosa, Pseudomonas flexibilis, Azomonas insignis [Davidson 1987, Friedrich 1976b, Fischer 1987, Hudson 1984a, Stenmark-Cox 1975, Ahmad 1987b, Byng 1986, Christendat 1998, Christendat 1999]
- 0.047 mM for NAD+ (pH 6.5, 87°C); Archaeoglobus fulgidus [Lim 2009]
- 0.048 mM for prephenate (at pH 7.2 and 30°C); Haemophilus influenzae [Shlaifer 2017]
- 0.053 mM for NAD+ (at 30°C, delta19PD); Aquifex aeolicus [Bonvin 2006]
- 0.054-0.055 mM for prephenate (mutant forms K37Q and H197N); Escherichia coli [Christendat 1998]
- 0.056 mM for prephenate (presence of 0.006 mM L-tyrosine, pH 7.5, 25°C); Bacillus anthracis [Shabalin 2020]
- 0.057 mM for prephenate (pH 7.5, 25°C); Bacillus anthracis [Shabalin 2020]
- 0.06 mM for NAD+; Azomonas insignis [Byng 1986]
- 0.071 mM for NAD+ (at 55°C, delta19PD); Aquifex aeolicus [Bonvin 2006]
- 0.071 mM for NAD+ (wild-type, pH 7.5, 55°C); Aquifex aeolicus [Sun 2009]
- 0.072 mM for NAD+ (at 55°C, wild-type); Aquifex aeolicus [Bonvin 2006]
- 0.08 mM for NADP+; Methanohalophilus mahii [Fischer 1993]
- 0.084 mM for NAD+ (at 80°C, delta19PD); Aquifex aeolicus [Bonvin 2006]
- 0.089 mM for NAD+ (mutant R250Q, pH 7.5, 55°C); Aquifex aeolicus [Sun 2009]
- 0.097 mM for L-arogenate (at 55°C, wild-type); Aquifex aeolicus [Bonvin 2006]
- 0.097 mM for prephenate (at 55°C, wild-type); Aquifex aeolicus [Bonvin 2006]
- 0.099 mM for NAD+ (mutant S126A, pH 7.5, 55°C); Aquifex aeolicus [Sun 2009]
- 0.103 mM for NAD+ (wild-type enzyme); Escherichia coli [Christendat 1998, Christendat 1999]
- 0.104 mM for prephenate (mutant H147N, pH 7.5, 55°C); Aquifex aeolicus [Sun 2009]
- 0.109 mM for NAD+ (at 80°C, wild-type); Aquifex aeolicus [Bonvin 2006]
- 0.11 mM for prephenate (presence of bovine serum albumin); Escherichia coli [Llewellyn 1979]
- 0.128-0.141 mM for NAD+ (mutant forms H197N and K37Q); Escherichia coli [Christendat 1998]
- 0.13-0.15 mM for NAD+; Escherichia coli, Candida maltosa, Cupriavidus necator [Davidson 1987, Bode 1985, Friedrich 1976b, Hudson 1984a]
- 0.135 mM for L-arogenate (at 55°C, delta19PD); Aquifex aeolicus [Bonvin 2006]
- 0.135 mM for prephenate (at 55°C, delta19PD); Aquifex aeolicus [Bonvin 2006]
- 0.135 mM for prephenate (wild-type, pH 7.5, 55°C); Aquifex aeolicus [Sun 2009]
- 0.136 mM for L-arogenate (at 80°C, wild-type); Aquifex aeolicus [Bonvin 2006]
- 0.136 mM for prephenate (at 80°C, wild-type); Aquifex aeolicus [Bonvin 2006]
- 0.22 mM for prephenate; Candida maltosa [Bode 1985]
- 0.237 mM for NAD+ (pH 7.5, 25°C); Bacillus anthracis [Shabalin 2020]
- 0.249 mM for L-arogenate (at 80°C, delta19PD); Aquifex aeolicus [Bonvin 2006]
- 0.249 mM for prephenate (at 80°C, delta19PD); Aquifex aeolicus [Bonvin 2006]
- 0.25 mM for prephenate (with NAD+ as cosubstrate, at pH 7.6 and 37°C); Saccharomyces cerevisiae [Lopez-Nieves 2019]
- 0.28 mM for NAD+; Mycobacterium tuberculosis [Xu 2006]
- 0.32 mM for prephenate (with NAD+ as cosubstrate, at pH 7.6 and 37°C); Pleurotus ostreatus [Lopez-Nieves 2019]
- 0.33 mM for NAD+; Escherichia coli [Koch 1971a]
- 0.35-0.37 mM for prephenate; Escherichia coli, Klebsiella aerogenes [Koch 1972, Koch 1971a, Koch 1970b]
- 0.38 mM for NAD+ (mutant form R294Q); Escherichia coli [Christendat 1999]
- 0.41 mM for prephenate; Mycobacterium tuberculosis [Xu 2006]
- 0.45 mM for NAD+; Pseudomonas flexibilis [Ahmad 1987b]
- 0.45 mM for prephenate (pH 6.5, 87°C); Archaeoglobus fulgidus [Lim 2009]
- 0.56 mM for prephenate (cofactor NADP+); Methanohalophilus mahii [Fischer 1993]
- 0.57 mM for prephenate (cofactor NAD+); Methanohalophilus mahii [Fischer 1993]
- 0.6 mM for NAD+; Klebsiella aerogenes [Koch 1970b]
- 0.75 mM for prephenate (pH 6.8, 37°C); Streptococcus mutans [Ku 2010]
- 0.83 mM for prephenate; Corynebacterium glutamicum [Hagino 1974]
- 0.87 mM for prephenate (pH 8.0, 45°C); uncultured bacterium [Jiang 2013]
- 1 mM for NAD+; Bacillus subtilis [Champney 1970]
- 1.185 mM for prephenate (mutant R250Q, pH 7.5, 55°C); Aquifex aeolicus [Sun 2009]
- 1.25 mM for NAD+; Methanohalophilus mahii [Fischer 1993]
- 1.335 mM for prephenate (mutant S126A, pH 7.5, 55°C); Aquifex aeolicus [Sun 2009]
- 2 mM for prephenate; Bacillus subtilis [Fischer 1987, Champney 1970]
- 3.213 mM for prephenate (mutant H217N, pH 7.5, 55°C); Aquifex aeolicus [Sun 2009]
- 3.7 mM for NAD+ (pH 6.8, 37°C); Streptococcus mutans [Ku 2010]
- 4.132 mM for prephenate (mutant H217A, pH 7.5, 55°C); Aquifex aeolicus [Sun 2009]
- 5 mM for prephenate (mutant form R294Q); Escherichia coli [Christendat 1999]

kcat:
- 0.00005 s-1 for prephenate (mutant enzyme H197N); Escherichia coli [Christendat 1998]
- 0.0000583 s-1 for NAD+ (mutant enzyme H197N); Escherichia coli [Christendat 1998]
- 0.0034 s-1 for prephenate (mutant H147N, pH 7.5, 55°C); Aquifex aeolicus [Sun 2009]
- 0.1 s-1 for prephenate (with NAD+ as cosubstrate, pH 7.6 and 37°C); Saccharomyces cerevisiae [Lopez-Nieves 2019]
- 0.3 s-1 for NAD+ (mutant H217N, pH 7.5, 55°C); Aquifex aeolicus [Sun 2009]
- 0.367 s-1 for NAD+ (mutant enzyme K37Q); Escherichia coli [Christendat 1998]
- 0.383 s-1 for prephenate (mutant enzyme K37Q); Escherichia coli [Christendat 1998]
- 0.417 s-1 for NAD+ (mutant form R294Q); Escherichia coli [Christendat 1999]
- 0.417 s-1 for prephenate (mutant form R294Q); Escherichia coli [Christendat 1999]
- 0.45 s-1 for NAD+ (wild-type enzyme); Escherichia coli [Christendat 1998, Christendat 1999]
- 0.45 s-1 for prephenate (wild-type enzyme); Escherichia coli [Christendat 1998, Christendat 1999]
- 0.5 s-1 for prephenate (mutant H217N, pH 7.5, 55°C); Aquifex aeolicus [Sun 2009]
- 0.6 s-1 for NAD+ (mutant H217A, pH 7.5, 55°C); Aquifex aeolicus [Sun 2009]
- 0.8 s-1 for NAD+ (mutant S126A, pH 7.5, 55°C); Aquifex aeolicus [Sun 2009]
- 0.8 s-1 for prephenate (mutant H217A, pH 7.5, 55°C); Aquifex aeolicus [Sun 2009]
- 0.8 s-1 for prephenate (mutant S126A, pH 7.5, 55°C); Aquifex aeolicus [Sun 2009]
- 1.1 s-1 for NAD+ (at 30°C, wild-type); Aquifex aeolicus [Bonvin 2006]
- 1.3 s-1 for L-arogenate (at 30°C, wild-type); Aquifex aeolicus [Bonvin 2006]
- 1.3 s-1 for prephenate (at 30°C, wild-type); Aquifex aeolicus [Bonvin 2006]
- 1.5 s-1 for NAD+ (at 30°C, delta19PD); Aquifex aeolicus [Bonvin 2006]
- 10.08 s-1 for prephenate (pH 8.0, 45°C); uncultured bacterium [Jiang 2013]
- 10.5 s-1 for prephenate (pH 6.8, 37°C); Streptococcus mutans [Ku 2010]
- 11.5 s-1 for NAD+ (at 55°C, delta19PD); Aquifex aeolicus [Bonvin 2006]
- 11.5 s-1 for NAD+ (wild-type, pH 7.5, 55°C); Aquifex aeolicus [Sun 2009]
- 11.6 s-1 for NAD+ (mutant R250Q, pH 7.5, 55°C); Aquifex aeolicus [Sun 2009]
- 12.3 s-1 for prephenate (presence of 0.002 mM L-tyrosine, pH 7.5, 25°C); Bacillus anthracis [Shabalin 2020]
- 13 s-1 for L-arogenate (at 55°C, delta19PD); Aquifex aeolicus [Bonvin 2006]
- 13 s-1 for prephenate (at 55°C, delta19PD); Aquifex aeolicus [Bonvin 2006]
- 13 s-1 for prephenate (wild-type, pH 7.5, 55°C); Aquifex aeolicus [Sun 2009]
- 135 s-1 for prephenate; Escherichia coli [Hudson 1984a]
- 170.4 s-1 for prephenate; Mycobacterium tuberculosis [Xu 2006]
- 2.2 s-1 for L-arogenate (at 30°C, delta19PD); Aquifex aeolicus [Bonvin 2006]
- 2.2 s-1 for prephenate (at 30°C, delta19PD); Aquifex aeolicus [Bonvin 2006]
- 3-6 s-1 for L-arogenate (at 80°C, wild-type); Aquifex aeolicus [Bonvin 2006]
- 3-6 s-1 for prephenate (at 80°C, wild-type); Aquifex aeolicus [Bonvin 2006]
- 3.09 s-1 for prephenate (with NAD+ as cosubstrate, pH 7.6 and 37°C); Pleurotus ostreatus [Lopez-Nieves 2019]
- 3.5 s-1 for prephenate (presence of 0.006mM L-tyrosine, pH 7.5, 25°C); Bacillus anthracis [Shabalin 2020]
- 34 s-1 for NAD+ (at 80°C, wild-type); Aquifex aeolicus [Bonvin 2006]
- 35 s-1 for prephenate (at pH 7.2 and 30°C); Haemophilus influenzae [Shlaifer 2017]
- 356.1 s-1 for NAD+; Mycobacterium tuberculosis [Xu 2006]
- 49 s-1 for prephenate (pH 7.5, 25°C); Bacillus anthracis [Shabalin 2020]
- 6.7 s-1 for NAD+ (at 55°C, wild-type); Aquifex aeolicus [Bonvin 2006]
- 6.8 s-1 for L-arogenate (at 55°C, wild-type); Aquifex aeolicus [Bonvin 2006]
- 6.8 s-1 for prephenate (at 55°C, wild-type); Aquifex aeolicus [Bonvin 2006]
- 62 s-1 for NAD+ (at 80°C, delta19PD); Aquifex aeolicus [Bonvin 2006]
- 68 s-1 for L-arogenate (at 80°C, delta19PD); Aquifex aeolicus [Bonvin 2006]
- 68 s-1 for prephenate (at 80°C, delta19PD); Aquifex aeolicus [Bonvin 2006]
- 7.4 s-1 for NAD+ (pH 6.8, 37°C); Streptococcus mutans [Ku 2010]
- 9.9 s-1 for prephenate (mutant R250Q, pH 7.5, 55°C); Aquifex aeolicus [Sun 2009]

kcat/KM:
- 11.6 mM-1 s-1 for prephenate (pH 8.0, 45°C); uncultured bacterium [Jiang 2013]
- 13.9 mM-1 s-1 for prephenate (pH 6.8, 37°C); Streptococcus mutans [Ku 2010]
- 2 mM-1 s-1 for NAD+ (pH 6.8, 37°C); Streptococcus mutans [Ku 2010]
- 2.62 mM-1 s-1 for prephenate (with NAD+ as cosubstrate, pH 7.6 and 37°C); Saccharomyces cerevisiae [Lopez-Nieves 2019]
- 204.33 mM-1 s-1 for prephenate (with NAD+ as cosubstrate, pH 7.6 and 37°C); Pleurotus ostreatus [Lopez-Nieves 2019]
- 730 mM-1 s-1 for prephenate (at pH 7.2 and 30°C); Haemophilus influenzae [Shlaifer 2017]
- 880 mM-1 s-1 for prephenate (pH 6,5, 87°C); Archaeoglobus fulgidus [Lim 2009]

Specific activity:
- activity of enzyme fragments; Escherichia coli [Chen 2003]
- assay method; Escherichia coli, Salmonella sp. [Dayan 1970]
- 12.6 µmol/min/mg (pH 6.8, 37°C); Streptococcus mutans [Ku 2010]
- 12000 µmol/min/mg (with NADP+ as cosubstrate, pH 7.6 and 37°C); Saccharomyces cerevisiae [Lopez-Nieves 2019]
- 25.2 µmol/min/mg (purified recombinant enzyme fragment comprising amino acid residues 93-373); Escherichia coli [Chen 2003]
- 29.8 µmol/min/mg; Escherichia coli [Luetke-Eversloh 2005]
- 30000 µmol/min/mg (with NAD+ as cosubstrate, pH 7.6 and 37°C); Saccharomyces cerevisiae [Lopez-Nieves 2019]
- 300000 µmol/min/mg (with NAD+ as cosubstrate, pH 7.6 and 37°C); Pleurotus ostreatus [Lopez-Nieves 2019]
- 33 µmol/min/mg (chorismate mutase-prephenate dehydrogenase bifunctional enzyme); Klebsiella aerogenes [Heyde 1978]
- 52-101 µmol/min/mg; Escherichia coli [Davidson 1987, Hudson 1984a, Christopherson 1983, Bhosale 1982]
- 55 µmol/min/mg (purified recombinant enzyme fragment comprising amino acid residues 96-373); Escherichia coli [Chen 2003]
- 60000 µmol/min/mg (with NADP+ as cosubstrate, pH 7.6 and 37°C); Pleurotus ostreatus [Lopez-Nieves 2019]
- 8.9 µmol/min/mg; Cupriavidus necator [Friedrich 1976a, Fischer 1987]
- 98 µmol/min/mg (purified recombinant wild-type enzyme); Escherichia coli [Chen 2003]

Function:
- metabolism (chorismate mutase/prephenate dehydrogenase from Haemophilus influenzae Rd KW20 is a bifunctional enzyme that catalyzes the rearrangement of chorismate to prephenate and the NAD(P)+-dependent oxidative decarboxylation of prephenate to 4-hydroxyphenylpyruvate in tyrosine biosynthesis); Haemophilus influenzae [Chiu 2010]
- metabolism (the enzyme is involved in aromatic amino acid biosynthesis); Archaeoglobus fulgidus [Lim 2009]
- physiological function (PDH is allosterically regulated by tyrosine binding to the ACT domains, resulting in an asymmetric conformation of the DPH dimer that sterically prevents prephenate binding to either active site); Bacillus anthracis [Shabalin 2020]

Post-translational modification:
- proteolytic digestion of recombinant wild-type enzyme by papain, pH 6.8, 37°C; Escherichia coli [Chen 2003]

Variants:
- delta19-PDH, delta25-PDH, and delta28-PDH, which produce stable and soluble proteins, delta36-PDH, delta52-PDH, and delta55-PDH are unstable; Aquifex aeolicus [Sun 2006]
- feedback-inhibition-resistant mutants toward L-tyrosine, chorismate mutase activities similar to those of the wild-type, amino acid substitutions either at Tyr263 or at residues 354 to 357; Escherichia coli [Luetke-Eversloh 2005]
- DELTA1-19 (delta19PD, more sensitive to temperature effects yielding a half-life of 55 min at 95°C versus 2 h for PD); Aquifex aeolicus [Bonvin 2006]
- H131A (chorismate mutase-prephenate dehydrogenase bifunctional enzyme, mutant enzyme retains 10% of dehydrogenase activity and 30% mutase activity compared to the wild-type enzyme, His131 is not an essential residue whose protonation state is critical for catalysis or substrate binding); Escherichia coli [Christendat 1998]
- H147N (inactive, binds prephenate with apparent affinity similar to wild-type); Aquifex aeolicus [Sun 2009]
- H189N (chorismate mutase-prephenate dehydrogenase bifunctional enzyme, mutant enzyme shows less than 0.01% the activity of wild-type mutase and dehydrogenase); Escherichia coli [Christendat 1998]
- H197N (chorismate mutase-prephenate dehydrogenase bifunctional enzyme, mutant enzyme exhibits no significant dehydrogenase activity, retains nearly wild-type mutase activity and unaltered Michaelis constants for chorismate, prephenate and NAD+); Escherichia coli [Christendat 1998]
- H217A (40fold increase in Km for prephenate, no inhibition by tyrosine); Aquifex aeolicus [Sun 2009]
- H217N (30fold increase in Km for prephenate, no inhibition by tyrosine); Aquifex aeolicus [Sun 2009]
- K37A (chorismate mutase-prephenate dehydrogenase bifunctional enzyme, mutant protein poorly expressed, no detectable mutase or dehydrogenase activity, structural changes may result in its inactivity and instability); Escherichia coli [Christendat 1998]
- K37Q (chorismate mutase-prephenate dehydrogenase bifunctional enzyme, mutant enzyme exhibits no mutase activity while retaining wild-type dehydrogenase activity); Escherichia coli [Christendat 1998]
- mutation of a prominent surface loop that links the first and second beta-strands in all lipoyl domains, of E2p dihydrolipoyl acetyltransferase. Deletion of the loop (four residues) renders the domain incapable of reductive acetylation by pyruvate dehydrogenase complex subunit E1p in the presence of pyruvate. Additional exchange of the two residues on the C-terminal side of the loop (V14A, E15T) has no effect. Exchanging the residue on the N-terminal side of the lipoyl-lysine beta-turn in the E2p and E2o domains (G39T), both singly and in conjunction with the loop exchange, has no effect on the ability of the E2p domain to be reductively acetylated but does confer a slight increase in susceptibility to reductive succinylation. All mutant E2p domains, apart from that with the loop deletion, are readily lipoylated in vitro by lipoate protein ligase A; Escherichia coli [Jones 2000]
- N234D (the prephenate dehydrogenase activity of the mutant enzyme is 5fold increased compared to the wild type enzyme. L-tyrosine sensitivity is not altered compared to the wild type enzyme. The mutant does not have arognate dehydrogenase activity); Pleurotus ostreatus [Lopez-Nieves 2019]
- N234D (the prephenate dehydrogenase activity of the mutant enzyme is slightly reduced compared to the wild type enzyme. L-tyrosine sensitivity is not altered compared to the wild type enzyme. The mutant does not have arognate dehydrogenase activity); Saccharomyces cerevisiae [Lopez-Nieves 2019]
- R250Q (10fold increase in the Km for prephenate and a 20fold increase in Ki for tyrosine); Aquifex aeolicus [Sun 2009]
- R294Q (chorismate mutase-prephenate dehydrogenase bifunctional enzyme, R294Q substitution reduces the affinity of the enzyme for prephenate, Arg294 interacts electrostatically with the ring carboxylate at C1 of prephenate); Escherichia coli [Christendat 1999]
- S126A (15fold reduction in kcat, a 10fold increase in the Km value for prephenate, and a 2-fold increase in Ki for tyrosine); Aquifex aeolicus [Sun 2009]

Subunits:
- MW of recombinant enzyme fragments, overview, structural localization of the different enzyme activities on the enzyme molecule; Escherichia coli [Chen 2003]
- x * 31400, calculated; uncultured bacterium [Jiang 2013]
- x * 40612, calculated from amino acid sequence; Haemophilus influenzae [Shlaifer 2017]
- dimer (2 * 39000-42000, SDS-PAGE); Escherichia coli, Klebsiella aerogenes [Davidson 1987, Hudson 1984a, Sampathkumar 1982a, Koch 1971b, Koch 1970a]
- dimer (2 * 41800, calculated, 2 * 41000, SDS-PAGE); Streptococcus mutans [Ku 2010]
- dimer (SDS-PAGE and gel filtration, the dimeric enzyme, with each monomer consisting of an N-terminal alpha/beta dinucleotide-binding domain and a C-terminal alpha-helical dimerization domain, structure comparisons, overview); Haemophilus influenzae [Chiu 2010]
- dimer (gel filtration); Aquifex aeolicus [Sun 2006]
- dimer (wild-type full length enzyme and some enzyme fragments form homodimers); Escherichia coli [Chen 2003]
- heterodimer (1 * 37000 + 1 * 34000, SDS-PAGE); Aquifex aeolicus [Bonvin 2006]
- homohexamer (6 * 66000, SDS-PAGE); Archaeoglobus fulgidus [Lim 2009]
- homohexamer (6 * 70946, calculated from sequence); Archaeoglobus fulgidus [Lim 2009]

Molecular weight:
- formation of higher MW aggregates in presence of tyrosine and NAD+; Escherichia coli [Hudson 1983]
- 140000 Da (gel filtration); Pseudomonas aeruginosa [Patel 1977]
- 150000 Da (gel filtation); Pseudomonas aeruginosa [Stenmark-Cox 1975]
- 31000 Da (sequence analysis); Mycobacterium tuberculosis [Xu 2006]
- 31400 Da (x * 31400, calculated); uncultured bacterium [Jiang 2013]
- 34000 Da (1 * 37000 + 1 * 34000, SDS-PAGE); Aquifex aeolicus [Bonvin 2006]
- 36420 Da (MALDI-TOF studies of the recombinant His-rMtPDH); Mycobacterium tuberculosis [Xu 2006]
- 37000 Da (1 * 37000 + 1 * 34000, SDS-PAGE); Aquifex aeolicus [Bonvin 2006]
- 41000 Da (2 * 41800, calculated, 2 * 41000, SDS-PAGE); Streptococcus mutans [Ku 2010]
- 41800 Da (2 * 41800, calculated, 2 * 41000, SDS-PAGE); Streptococcus mutans [Ku 2010]
- 420000 Da (gel filtration); Archaeoglobus fulgidus [Lim 2009]
- 42040 Da (calculated from nucleotide sequence); Escherichia coli [Hudson 1984b]
- 43022 Da; Haemophilus influenzae [Shlaifer 2017]
- 52500 Da (calculated from nucleotide sequence); Saccharomyces cerevisiae [Mannhaupt 1989]
- 55000-65000 Da (gel filtration, gel electrophoresis, sucrose density gradient centrifugation); Cupriavidus necator [Friedrich 1976a]
- 66000 Da (6 * 66000, SDS-PAGE); Archaeoglobus fulgidus [Lim 2009]
- 66000 Da (gel filtration); Streptococcus mutans [Ku 2010]
- 68000 Da (gel filtration); Microtetraspora glauca [Speth 1989]
- 70946 Da (6 * 70946, calculated from sequence); Archaeoglobus fulgidus [Lim 2009]
- 75000 Da (gel filtration); Candida maltosa [Bode 1985]
- 76000-81000 Da (chorismate mutase-prephenate dehydrogenase bifunctional enzyme, gel filtration, gel electrophoresis); Klebsiella aerogenes [Koch 1970b]
- 78000-100000 Da (chorismate mutase-prephenate dehydrogenase bifunctional enzyme, gel electrophoresis); Escherichia coli [Bhosale 1982, Sampathkumar 1982a, Llewellyn 1979, Koch 1971a]
- 78000-100000 Da (chorismate mutase-prephenate dehydrogenase bifunctional enzyme, gel filtration); Escherichia coli [Llewellyn 1979, Koch 1971a]
- 78000-100000 Da (chorismate mutase-prephenate dehydrogenase bifunctional enzyme, sedimentation equilibrium centrifugation); Escherichia coli [Davidson 1987, Hudson 1984a, Hudson 1983, Sampathkumar 1982a, Llewellyn 1979]

References:
[Friedrich 1976a] Friedrich, B.; Friedrich, C.G.; Schlegel, H.G. Purification and properties of chorismate mutase-prephenate dehydratase and prephenate dehydrogenase from Alcaligenes eutrophus (1976), J. Bacteriol., 126, 712-722.
[Davidson 1987] Davidson, B.E.; Hudson, G.S. Chorismate mutase-prephenate dehydrogenase from Escherichia coli (1987), Methods Enzymol., 142, 440-450.
[Bode 1985] Bode, R.; Melo, C.; Birnbaum, D. Regulation of chorismate mutase, prephenate dehydrogenase and prephenate dehydratase of Candida maltosa (1985), J. Basic Microbiol., 25, 291-298.
[Friedrich 1976b] Friedrich, C.G.; Friedrich, B.; Schlegel, H.G. Regulation of Chorismate mutase-prephenate dehydratase and prephenate dehydrogenase from alcaligenes eutrophus (1976), J. Bacteriol., 126, 723-732.
[Hagino 1974] Hagino, H.; Nakayama, K. Regulatory properties of prephenate dehydrogenase and prephenate dehydratase from Corynebacterium glutamicum (1974), Agric. Biol. Chem., 38, 2367-2376.
[Speth 1989] Speth, A.R.; Hund, H.K.; Lingens, F. Terminal phenylalanine and tyrosine biosynthesis of Microtetraspora glauca (1989), Biol. Chem. Hoppe-Seyler, 370, 591-599.
[Fischer 1987] Fischer, R.; Jensen, R. Prephenate dehydrogenase (monofunctional) (1987), Methods Enzymol., 142, 503-507.
[Mannhaupt 1989] Mannhaupt, G.; Stucka, R.; Pilz, U.; Schwarzlose, C.; Feldmann, H. Characterization of the prephenate dehydrogenase-encoding gene, TYR1, from Saccharomyces cerevisiae (1989), Gene, 85, 303-311.
[Hudson 1984a] Hudson, G.S.; Wong, V.; Davidson, B.E. Chorismate mutase/prephenate dehydrogenase from Escherichia coli K12: purification, characterization, and identification of a reactive cysteine (1984), Biochemistry, 23, 6240-6249.
[Christopherson 1983] Christopherson, R.I.; Heyde, E.; Morrison, J.F. Chorismate mutase-prephenate dehydrogenase from Escherichia coli: spatial relationship of the mutase and dehydrogenase sites (1983), Biochemistry, 22, 1650-1656.
[Hudson 1983] Hudson, G.S.; Howlett, G.J.; Davidson, B.E. The binding of tyrosine and NAD+ to chorismate mutase/prephenate dehydrogenase from Escherichia coli K12 and the effects of these ligands on the activity and self-association of the enzyme. Analysis in terms of a model (1983), J. Biol. Chem., 258, 3114-3120.
[Bhosale 1982] Bhosale, S.B.; Rood, J.I.; Sneddon, M.K.; Morrison, J.F. Production of chorismate mutase-prephenate dehydrogenase by a strain of Escherichia coli carrying a multicopy, tyrA plasmid. Isolation and properties of the enzyme (1982), Biochim. Biophys. Acta, 717, 6-11.
[Sampathkumar 1982a] Sampathkumar, P.; Morrison, J.F. Chorismate mutase-prephenate dehydrogenase from Escherichia coli. Purification and properties of the bifunctional enzyme (1982), Biochim. Biophys. Acta, 702, 204-211.
[Llewellyn 1979] Llewellyn, D.J.; Smith, G.D. Study of chorismate mutase-prephenate dehydrogenase in crude cell extracts of Escherichia coli (1979), Biochemistry, 18, 4707-4714.
[Stenmark-Cox 1975] Stenmark-Cox, S.; Jensen, R.A. Prephenate dehydrogenase from Pseudomonas aeruginosa is a regulated component of the channel-shuttle mechanism controlling tyrosine-phenylalanine synthesis (1975), Arch. Biochem. Biophys., 167, 540-546.
[Koch 1972] Koch, G.L.E.; Shaw, D.C.; Gibson, F. Studies on the relationship between the active sites of chorismate mutase-prephenate dehydrogenase from Escherichia coli or Aerobacter aerogenes (1972), Biochim. Biophys. Acta, 258, 719-730.
[Dayan 1970] Dayan, J.; Sprinson, D.B. Determination of prephenate dehydrogenase activity (1970), Methods Enzymol., 17A, 562-563.
[Koch 1971a] Koch, G.L.E.; Shaw, D.C.; Gibson, F. The purification and characterisation of chorismate mutase-prephenate dehydrogenase from Escherichia coli K12 (1971), Biochim. Biophys. Acta, 229, 795-804.
[Koch 1971b] Koch, G.L.E.; Shaw, D.C.; Gibson, F. Characterisation of the subunits of chorismate mutase-prephenate dehydrogenase from Escherichia coli K12 (1971), Biochim. Biophys. Acta, 229, 805-812.
[Koch 1970a] Koch, G.L.E.; Shaw, D.C.; Gibson, F. Studies on the subunit structure of chorismate mutase-prephenate dehydrogenase from Aerobacter aerogenes (1970), Biochim. Biophys. Acta, 212, 387-395.
[Koch 1970b] Koch, G.L.E.; Shaw, D.C.; Gibson, F. Tyrosine biosynthesis in Aerobacter aerogenes. Purification and properties of chorismate mutase-prephenate dehydrogenase (1970), Biochim. Biophys. Acta, 212, 375-386.
[Heyde 1978] Heyde, E.; Morrison, J.F. Kinetic studies on the reactions catalyzed by chorismate mutase-prephenate dehydrogenase from Aerobacter aerogenes (1978), Biochemistry, 17, 1573-1580.
[Hudson 1984b] Hudson, G.S.; Davidson, B.E. Nucleotide sequence and transcription of the phenylalanine and tyrosine operons of Escherichia coli K12 (1984), J. Mol. Biol., 180, 1023-1051.
[Patel 1977] Patel, N.; Pierson, D.L.; Jensen, R.A. Dual enzymatic routes to L-tyrosine and L-phenylalanine via pretyrosine in Pseudomonas aeruginosa (1977), J. Biol. Chem., 252, 5839-5846.
[Ahmad 1987b] Ahmad, S.; Jensen, R.A. Evolution of the biochemical pathway for aromatic amino acid biosynthesis in Serpens flexibilis in relationship to its phylogenetic position (1987), Arch. Microbiol., 147, 8-12.
[Byng 1986] Byng, G.S.; Berry, A.; Jensen, R.A. Evolution of aromatic biosynthesis and fine-tuned phylogenetic positioning of Azomonas, Azotobacter and rRNA group I pseudomonads (1986), Arch. Microbiol., 144, 222-227.
[Champney 1970] Champney, W.S.; Jensen, R.A. The enzymology of prephenate dehydrogenase in Bacillus subtilis (1970), J. Biol. Chem., 245, 3763-3770.
[Fischer 1993] Fischer, R.S.; Bonner, C.A.; Boone, D.R.; Jensen, R.A. Clues from a halophilic methanogen about aromatic amino acid biosynthesis in archaebacteria (1993), Arch. Microbiol., 160, 440-446.
[Christendat 1998] Christendat, D.; Saridakis, V.C.; Turnbull, J.L. Use of site-directed mutagenesis to identify residues specific for each reaction catalyzed by chorismate mutase-prephenate dehydrogenase from Escherichia coli (1998), Biochemistry, 37, 15703-15712.
[Christendat 1999] Christendat, D.; Turnbull, J.L. Identifying groups Involved in the binding of prephenate to prephenate dehydrogenase from Escherichia coli (1999), Biochemistry, 38, 4782-4793.
[Vincent 2002] Vincent, S.; Chen, S.; Wilson, D.B.; Ganem, B. Probing the overlap of chorismate mutase and prephenate dehydrogenase sites in the escherichia coli T-protein: a dehydrogenase-selective inhibitor (2002), Bioorg. Med. Chem. Lett., 12, 929-931.
[Chen 2003] Chen, S.; Vincent, S.; Wilson, D.B.; Ganem, B. Mapping of chorismate mutase and prephenate dehydrogenase domains in the Escherichia coli T-protein (2003), Eur. J. Biochem., 270, 757-763.
[Luetke-Eversloh 2005] Luetke-Eversloh, T.; Stephanopoulos, G. Feedback inhibition of chorismate mutase/prephenate dehydrogenase (TyrA) of Escherichia coli: generation and characterization of tyrosine-insensitive mutants (2005), Appl. Environ. Microbiol., 71, 7224-7228.
[Sun 2006] Sun, W.; Singh, S.; Zhang, R.; Turnbull, J.L.; Christendat, D. Crystal structure of prephenate dehydrogenase from Aquifex aeolicus. Insights into the catalytic mechanism (2006), J. Biol. Chem., 281, 12919-12928.
[Xu 2006] Xu, S.; Yang, Y.; Jin, R.; Zhang, M.; Wang, H. Purification and characterization of a functionally active Mycobacterium tuberculosis prephenate dehydrogenase (2006), Protein Expr. Purif., 49, 151-158.
[Bonvin 2006] Bonvin, J.; Aponte, R.A.; Marcantonio, M.; Singh, S.; Christendat, D.; Turnbull, J.L. Biochemical characterization of prephenate dehydrogenase from the hyperthermophilic bacterium Aquifex aeolicus (2006), Protein Sci., 15, 1417-1432.
[Lim 2009] Lim, S.; Springstead, J.R.; Yu, M.; Bartkowski, W.; Schroeder, I.; Monbouquette, H.G. Characterization of a key trifunctional enzyme for aromatic amino acid biosynthesis in Archaeoglobus fulgidus (2009), Extremophiles, 13, 191-198.
[Sun 2009] Sun, W.; Shahinas, D.; Bonvin, J.; Hou, W.; Kimber, M.S.; Turnbull, J.; Christendat, D. The crystal structure of Aquifex aeolicus prephenate dehydrogenase reveals the mode of tyrosine inhibition (2009), J. Biol. Chem., 284, 13223-13232.
[Chiu 2010] Chiu, H.J.; Abdubek, P.; Astakhova, T.; Axelrod, H.L.; Carlton, D.; Clayton, T.; Das, D.; Deller, M.C.; Duan, L.; Feuerhelm, J.; Grant, J.C.; Grzechnik, A.; Han, G.W.; Jaroszewski, L.; Jin, K.K.; Klock, H.E.; Knuth, M.W.; Kozbial, P.; Krishna, S.S.; Kumar, A.; Marciano, D.; McMullan, D.; Miller, M.D.; Morse, A.T. The structure of Haemophilus influenzae prephenate dehydrogenase suggests unique features of bifunctional TyrA enzymes (2010), Acta Crystallogr. Sect. F, 66, 1317-1325.
[Jiang 2013] Jiang, C.; Yin, B.; Tang, M.; Zhao, G.; He, J.; Shen, P.; Wu, B. Identification of a metagenome-derived prephenate dehydrogenase gene from an alkaline-polluted soil microorganism (2013), Antonie van Leeuwenhoek, 103, 1209-1219.
[Ku 2010] Ku, H.; Park, S.; Yang, I.; Kim, S. Expression and functional characterization of prephenate dehydrogenase from Streptococcus mutans (2010), Process Biochem., 45, 607-612.
[Shlaifer 2017] Shlaifer, I.; Quashie, P.K.; Kim, H.Y.; Turnbull, J.L. Biochemical characterization of TyrA enzymes from Ignicoccus hospitalis and Haemophilus influenzae: A comparative study of the bifunctional and monofunctional dehydrogenase forms (2017), Biochim. Biophys. Acta, 1865, 312-320.
[Lopez-Nieves 2019] Lopez-Nieves, S.; Pringle, A.; Hiroshi, A.M. Biochemical characterization of TyrA dehydrogenases from Saccharomyces cerevisiae (Ascomycota) and Pleurotus ostreatus (Basidiomycota) (2019), Arch. Biochem. Biophys., 665, 12-19 .
[Jones 2000] Jones, D.D.; Horne, H.J.; Reche, P.A.; Perham, R.N. Structural determinants of post-translational modification and catalytic specificity for the lipoyl domains of the pyruvate dehydrogenase multienzyme complex of Escherichia coli (2000), J. Mol. Biol., 295, 289-306 .
[Shabalin 2020] Shabalin, I.G.; Gritsunov, A.; Hou, J.; S?awek, J.; Miks, C.D.; Cooper, D.R.; Minor, W.; Christendat, D. Structural and biochemical analysis of Bacillus anthracis prephenate dehydrogenase reveals an unusual mode of inhibition by tyrosine via the ACT domain (2020), FEBS J., 287, 2235-2255 .